RHEA:28382: N(6)-(6-phospho-D-fructosyl)-L-lysine + H2O = D-glucose 6-phosphate + L-lysine

Left side:
- N(6)-(6-phospho-D-fructosyl)-L-lysine [fructoselysine 6-phosphate(1−)]: CHEBI:61392; formula C12H24N2O10P, charge -1; SMILES [NH3+][C@@H](CCCC[NH2+]CC(=O)[C@@H](O)[C@H](O)[C@H](O)COP(=O)([O-])[O-])C(=O)[O-]
- H2O [water]: CHEBI:15377; formula H2O, charge 0; SMILES O
Right side:
- D-glucose 6-phosphate [D-glucopyranose 6-phosphate(2−)]: CHEBI:61548; formula C6H11O9P, charge -2; SMILES O=P([O-])([O-])OC[C@H]1OC(O)[C@H](O)[C@@H](O)[C@@H]1O
- L-lysine [L-lysinium(1+)]: CHEBI:32551; formula C6H15N2O2, charge 1; SMILES [NH3+]CCCC[C@H]([NH3+])C(=O)[O-]
Reaction SMILES (left to right): [NH3+][C@@H](CCCC[NH2+]CC(=O)[C@@H](O)[C@H](O)[C@H](O)COP(=O)([O-])[O-])C(=O)[O-].[H]O[H]>>O=P([O-])([O-])OC[C@H]1OC(O)[C@H](O)[C@@H](O)[C@@H]1O.[NH3+]CCCC[C@H]([NH3+])C(=O)[O-]
Status: approved, chemically balanced.
Cross-references: KEGG R08125; EcoCyc RXN0-963; MetaCyc RXN0-963

Enzymes curated in Swiss-Prot (3 proteins, 3 organisms):
- Escherichia coli (strain K12): frlB, Fructoselysine 6-phosphate deglycase (P0AC00; experimental; PMID:12147680)
- Escherichia coli O157:H7: frlB, Fructoselysine 6-phosphate deglycase (Q8X844; by similarity)
- Shigella flexneri: frlB, Fructoselysine 6-phosphate deglycase (P0AC01; by similarity)

Literature: PMID:14641112, PMID:12147680
